Automatic matches of the figure's words to Homo sapiens gene names (unchecked): ACE, ACE2, BDNF, TMPRSS2, BAX, IL1B

Caption: Possible neurological and mental COVID-19 outcomes related to the angiotensin-converting enzyme 2/Mas/brain-derived neurotrophic factor (ACE2/Mas/BDNF) signaling pathway occupation by SARS-CoV-2. ACE, angiotensin-converting enzyme; At2R, angiotensin 2 receptor; Bax, Bcl-2-associated X protein; Bcl2, B-cell lymphoma 2; eNOS, endothelial nitric oxide synthase; GPX, glutathione peroxidase; GR, glutathione reductase; IL-1β, interleukin 1 beta; MDA, malonaldehyde; NO, nitric oxide; SOD, superoxide dismutase; TMPRSS2, type II transmembrane serine protease 2; and TNF-α, tumor necrosis factor alfa; ↓ increase; ↑ decrease
Paper: Organokines in COVID-19: A Systematic Review. Sandra Maria Barbalho, et al. Cells. 2023 May;12(10). PMC10216619, F4
Pathway figure: Possible neurological and mental COVID-19 outcomes related to the angiotensin-converting enzyme 2/Mas/brain-derived neurotrophic factor (ACE2/Mas/BDNF) signaling pathway occupation by SARS-CoV-2
